Caption: Mechanism for the coordination-based pathway leading from [Cu(dap)2]2+ to [Cu(dap)(Cl)(SO2Cl)] and its decomposition products calculated at the SMD/B3LYP-D3/def2-TZVP//SMD/B3LYP-D3/def2-SVP level in acetonitrile. The free-energy barrier for dap dissociation from complex C was estimated following the protocol of Hall and Hartwig,81 in which ΔHdiss for the dissociation process is taken to approximate . Selected bond distances are shown in pink (Å), and relative free energies (kcal mol−1) are given with respect to intermediate B
Paper: Uncovering outer-sphere mechanisms governing chemoselectivity in copper-photocatalyzed ATRA reactions of CF3SO2Cl with alkenes. Farshad Shiri, et al. Chem Sci. 2025 Dec 10;17(6). PMC12709544, F12
Pathway figure: Uncovering outer-sphere mechanisms governing chemoselectivity in copper-photocatalyzed ATRA reactions of CF3SO2Cl with alkenes
